# Frangulin A
KEGG compound C10346

[Properties]
- Formula: C21H20O9
- Exact mass: 416.1107
- Mol weight: 416.38

[Classification]
- Lipids > PK  Polyketides > PK13 Aromatic polyketides > PK1304 Anthracenes and phenanthrenes
- Phytochemical compounds > Polyketides > Anthraquinones > Anthraquinone type
- Glycosides > O-glycosides > Anthraquinone glycosides

[Cross-references]
- CAS: 521-62-0
- PubChem: 12532
- ChEBI: 5167
- KNApSAcK: C00002824
- J-GLOBAL: J14.833D
